superpathway of purine nucleotides de novo biosynthesis II (DENOVOPURINE2-PWY)

Organism: Pseudomonas aeruginosa PAO1
Source: PAMDB

Proteins
Phosphoribosylglycinamide formyltransferase (purN, PA0944); Phosphoribosylformylglycinamidine synthase (purL, PA3763); Phosphoribosylamine--glycine ligase (purD, PA4855); Bifunctional purine biosynthesis protein purH (purH, PA4854); Adenylosuccinate lyase (purB, PA2629); Phosphoribosylaminoimidazole-succinocarboxamide synthase (purC, PA1013); Phosphoribosylglycinamide formyltransferase 2 (purT, PA3751); Amidophosphoribosyltransferase (purF, PA3108); Phosphoribosylformylglycinamidine cyclo-ligase (purM, PA0945)

Metabolites
Hydrogen ion; ADP; ATP; Water; phosphate; diphosphate; formate; Glycine; Hydrogen carbonate; fumarate; L-aspartate; L-glutamate; L-Glutamine; 5-phospho-β-D-ribosylamine; N1-(5-phospho-β-D-ribosyl)glycinamide; IMP; 5-phospho-α-D-ribose 1-diphosphate; 2-(formamido)-N1-(5-phospho-β-D-ribosyl)acetamidine; N2-formyl-N1-(5-phospho-β-D-ribosyl)glycinamide; 5-amino-1-(5-phospho-D-ribosyl)imidazole-4-carboxamide; 5-amino-1-(5-phospho-β-D-ribosyl)imidazole; 5-amino-1-(5-phospho-D-ribosyl)imidazole-4-carboxylate; N5-carboxyaminoimidazole ribonucleotide; 5-formamido-1-(5-phospho-D-ribosyl)-imidazole-4-carboxamide; 5'-phosphoribosyl-4-(N-succinocarboxamide)-5-aminoimidazole